Abyssinone VI
KEGG compound C08573

Properties:
Formula: C25H28O4
Exact mass: 392.1988
Mol weight: 392.49

Classification:
Lipids > PK  Polyketides > PK12 Flavonoids > PK1212 Chalcones and dihydrochalcones
Phytochemical compounds > Flavonoids > Flavonoids > Chalcones

Cross-references:
CAS: 77263-12-8 321899-85-8
PubChem: 10766
LIPIDMAPS: LMPK12120038
KNApSAcK: C00002371
NIKKAJI: J759.768A
